References for The Threonine/Serine Exporter (ThrE) Family (TC 2.A.79)
============================================================

Bendezú, F.O. and P.A. de Boer. (2008). Conditional lethality, division defects, membrane involution, and endocytosis in mre and mrd shape mutants of Escherichia coli. J. Bacteriol. 190: 1792-1811.
Eggeling, L. and H. Sahm. (2003). New ubiquitous translocators: amino acid export by Corynebacterium glutamicum and Escherichia coli. Arch. Microbiol. 180: 155-160.
Kruse, D., R. Krämer, L. Eggeling, M. Rieping, W. Pfefferle, J.H. Tchieu, Y.J. Chung, M.H. Jr Saier, and A. Burkovski. (2002). Influence of threonine exporters on threonine production in Escherichia coli. Appl. Microbiol. Biotechnol. 59: 205-210.
Leaver, M. and J. Errington. (2005). Roles for MreC and MreD proteins in helical growth of the cylindrical cell wall in Bacillus subtilis. Mol. Microbiol. 57: 1196-1209.
Simic, P., J. Willuhn, H. Sahm, and L. Eggeling. (2002). Identification of glyA (encoding serine hydroxymethyltransferase) and its use together with the exporter ThrE to increase L-threonine accumulation by Corynebacterium glutamicum. Appl. Environ. Microbiol. 68: 3321-3327.
Southworth, T.W., A.A. Guffanti, A. Moir, and T.A. Krulwich. (2001). GerN, an endospore germination protein of Bacillus cereus, is an Na+/H+-K+ antiporter. J. Bacteriol. 183: 5896-5903.
Stratmann, T., S. Madhusudan, and K. Schnetz. (2008). Regulation of the yjjQ-bglJ operon, encoding LuxR-type transcription factors, and the divergent yjjP gene by H-NS and LeuO. J. Bacteriol. 190: 926-935.
Yen, M.R., Y.H. Tseng, P. Simic, H. Sahm, L. Eggeling, and M.H. Saier, Jr. (2002). The ubiquitous ThrE family of putative transmembrane amino acid efflux transporters. Res. Microbiol. 153: 19-25.